# Vesicular glutamate transporters (VGLUTs)
Class: transporter

Members:
1. Vesicular glutamate transporter 1: SLC17A7 (solute carrier family 17 member 7)
2. Vesicular glutamate transporter 2: SLC17A6 (solute carrier family 17 member 6)
3. Vesicular glutamate transporter 3: SLC17A8 (solute carrier family 17 member 8)